Isocitrate dehydrogenase [NAD] subunit gamma, mitochondrial (gene IDH3G, UniProt Q58CP0, BMDBP00454)

Organism: Bos taurus
Type: enzyme
General function: Energy production and conversion
Specific function: Regulatory subunit which plays a role in the allosteric regulation of the enzyme catalyzing the decarboxylation of isocitrate (ICT) into alpha-ketoglutarate. The heterodimer composed of the alpha (IDH3A) and beta (IDH3B) subunits and the heterodimer composed of the alpha (IDH3A) and gamma (IDH3G) subunits, have considerable basal activity but the full activity of the heterotetramer (containing two subunits of IDH3A, one of IDH3B and one of IDH3G) requires the assembly and cooperative function of both heterodimers.

Associated metabolites
Isocitric acid; Oxoglutaric acid; Magnesium; NAD; Manganese; NADH